CTP biosynthesis via de novo pathway in Burkholderia thailandensis (strain ATCC 700388 / DSM 13276 / CCUG 48851 / CIP 106301 / E264)

Class: Pyrimidine metabolism

Sub-pathway: UDP from UMP (UMPK route)
Step 1 of 1: Uridylate kinase, gene pyrH (BTH_I2029), UniProt Q2SWZ6, EC 2.7.4.22
  UMP + ATP = UDP + ADP [RHEA:24400]
  Regulation: Inhibited by UTP.
  Location: Cytoplasm
  Evidence for the pathway: by sequence model

Sub-pathway: CTP from UDP
Step 2 of 2: CTP synthase, gene pyrG (BTH_I1892), UniProt Q2SXC7, EC 6.3.4.2
  UTP + L-glutamine + ATP + H2O = CTP + L-glutamate + ADP + phosphate + 2 H(+) [RHEA:26426]
  L-glutamine + H2O = L-glutamate + NH4(+) [RHEA:15889]
  UTP + NH4(+) + ATP = CTP + ADP + phosphate + 2 H(+) [RHEA:16597]
  Regulation: Allosterically activated by GTP, when glutamine is the substrate; GTP has no effect on the reaction when ammonia is the substrate. The allosteric effector GTP functions by stabilizing the protein conformation that binds the tetrahedral intermediate(s) formed during glutamine hydrolysis. Inhibited by the product CTP, via allosteric rather than competitive inhibition.
  Function: Catalyzes the ATP-dependent amination of UTP to CTP with either L-glutamine or ammonia as the source of nitrogen. Regulates intracellular CTP levels through interactions with the four ribonucleotide triphosphates.
  Evidence for the pathway: by sequence model
